A drug

## Properties
* Formula: C17H25NO2
* Exact mass: 275.1885
* Mol weight: 275.39

## Efficacy
* Analgesic (narcotic), Opioid receptor agonist

## Targets
* OPRM1

## Pathways of the targets
* Neuroactive ligand-receptor interaction (hsa04080)
* Morphine addiction (hsa05032)

## Class
* Neuropsychiatric agent
* DG01564  Opioid receptor agonist
* DG01563  mu-Opioid receptor agonist
* Analgesic
* DG01984  Opioid analgesics

Name of this drug: Betameprodine (INN)
KEGG drug D12667
Also called: beta-Meprodine

## Classification
* Drug groups > Neuropsychiatric agent > DG01564  Opioid receptor agonist > DG01563  mu-Opioid receptor agonist
* Drug groups > Analgesic > DG01984  Opioid analgesics
* Target-based classification of drugs > G Protein-coupled receptors > Rhodopsin family > Opioid > OPRM1
* Narcotics and psychotropics in Japan [br08308.html] > Narcotics by Control Act Article 2 Table 1 (76 substances)

## Cross-references
* CAS: 468-50-8
* PubChem: 497621080
